L-arginine biosynthesis in Thermotoga maritima (strain ATCC 43589 / DSM 3109 / JCM 10099 / NBRC 100826 / MSB8)

Class: Amino-acid biosynthesis

Regulator: Arginine repressor, gene argR (TM_0371), UniProt Q9WW19
  Location: Cytoplasm
  Function: Regulates arginine biosynthesis genes.

Sub-pathway: L-ornithine and N-acetyl-L-glutamate from L-glutamate and N(2)-acetyl-L-ornithine (cyclic)
Step 1 of 1: Arginine biosynthesis bifunctional protein ArgJ, gene argJ (TM_1783), UniProt Q9X2A3, EC 2.3.1.35, 2.3.1.1
  N(2)-acetyl-L-ornithine + L-glutamate = N-acetyl-L-glutamate + L-ornithine [RHEA:15349]
  L-glutamate + acetyl-CoA = N-acetyl-L-glutamate + CoA + H(+) [RHEA:24292]
  Location: Cytoplasm
  Evidence for the pathway: by sequence model

Sub-pathway: N(2)-acetyl-L-ornithine from L-glutamate
Step 1 of 4: Arginine biosynthesis bifunctional protein ArgJ, gene argJ (TM_1783), UniProt Q9X2A3, EC 2.3.1.35, 2.3.1.1
  N(2)-acetyl-L-ornithine + L-glutamate = N-acetyl-L-glutamate + L-ornithine [RHEA:15349]
  L-glutamate + acetyl-CoA = N-acetyl-L-glutamate + CoA + H(+) [RHEA:24292]
  Location: Cytoplasm
  Evidence for the pathway: by sequence model
Step 2 of 4: Acetylglutamate kinase, gene argB (TM_1784), UniProt Q9X2A4, EC 2.7.2.8
  N-acetyl-L-glutamate + ATP = N-acetyl-L-glutamyl 5-phosphate + ADP [RHEA:14629] PMID:15342584
  Regulation: Allosterically inhibited by arginine.
  Location: Cytoplasm
  Evidence for the pathway: experimental (PMID:15342584)
Step 3 of 4: N-acetyl-gamma-glutamyl-phosphate reductase, gene argC (TM_1782), UniProt Q9X2A2, EC 1.2.1.38
  N-acetyl-L-glutamate 5-semialdehyde + phosphate + NADP(+) = N-acetyl-L-glutamyl 5-phosphate + NADPH + H(+) [RHEA:21588]
  Location: Cytoplasm
  Function: Catalyzes the NADPH-dependent reduction of N-acetyl-5-glutamyl phosphate to yield N-acetyl-L-glutamate 5-semialdehyde.
  Evidence for the pathway: by sequence model
Step 4 of 4: Acetylornithine aminotransferase, gene argD (TM_1785), UniProt Q9X2A5, EC 2.6.1.11
  N(2)-acetyl-L-ornithine + 2-oxoglutarate = N-acetyl-L-glutamate 5-semialdehyde + L-glutamate [RHEA:18049]
  Cofactors: pyridoxal 5'-phosphate
  Location: Cytoplasm
  Evidence for the pathway: by sequence model

Sub-pathway: carbamoyl phosphate from bicarbonate
Step 1 of 1: Carbamoyl phosphate synthase small chain, gene carA (TM_0558), UniProt Q9WZ28, EC 6.3.5.5
  hydrogencarbonate + L-glutamine + 2 ATP + H2O = carbamoyl phosphate + L-glutamate + 2 ADP + phosphate + 2 H(+) [RHEA:18633]
  L-glutamine + H2O = L-glutamate + NH4(+) [RHEA:15889]
  Evidence for the pathway: by sequence model
Step 1 of 1: Carbamoyl phosphate synthase large chain, gene carB (TM_0557), UniProt Q9WZ27, EC 6.3.4.16, 6.3.5.5
  hydrogencarbonate + L-glutamine + 2 ATP + H2O = carbamoyl phosphate + L-glutamate + 2 ADP + phosphate + 2 H(+) [RHEA:18633]
  hydrogencarbonate + NH4(+) + 2 ATP = carbamoyl phosphate + 2 ADP + phosphate + 2 H(+) [RHEA:18029]
  Cofactors: Mg(2+), Mn(2+)
  Function: Large subunit of the glutamine-dependent carbamoyl phosphate synthetase (CPSase). CPSase catalyzes the formation of carbamoyl phosphate from the ammonia moiety of glutamine, carbonate, and phosphate donated by ATP, constituting the first step of 2 biosynthetic pathways, one leading to arginine and/or urea and the other to pyrimidine nucleotides. The large subunit (synthetase) binds the substrates ammonia (free or transferred from glutamine from the small subunit), hydrogencarbonate and ATP and carries out an ATP-coupled ligase reaction, activating hydrogencarbonate by forming carboxy phosphate which reacts with ammonia to form carbamoyl phosphate.
  Evidence for the pathway: by sequence model

Sub-pathway: L-arginine from L-ornithine and carbamoyl phosphate
Step 1 of 3: Ornithine carbamoyltransferase, gene argF (TM_1097), UniProt P96108, EC 2.1.3.3
  carbamoyl phosphate + L-ornithine = L-citrulline + phosphate + H(+) [RHEA:19513]
  Location: Cytoplasm
  Function: Reversibly catalyzes the transfer of the carbamoyl group from carbamoyl phosphate (CP) to the N(epsilon) atom of ornithine (ORN) to produce L-citrulline.
  Evidence for the pathway: by sequence model
Step 2 of 3: Argininosuccinate synthase, gene argG (TM_1780), UniProt Q9X2A1, EC 6.3.4.5
  L-citrulline + L-aspartate + ATP = 2-(N(omega)-L-arginino)succinate + AMP + diphosphate + H(+) [RHEA:10932]
  Location: Cytoplasm
  Evidence for the pathway: by sequence model
